Increased Muscarinic M2 Receptor leading to Arrhythmia
Adverse outcome pathway 551, AOP-Wiki. Short name: Increased M2 receptor leading to Arrhythmia

Abstract:
This AOP focuses on the pathophysiological changes induced by heightened parasympathetic activity that culminate in the disruption of normal cardiac rhythm. excessive stimulation of the parasympathetic nervous system (PNS) can lead to arrhythmias through its profound effects on cardiac electrical activity. The PNS, primarily mediated by the vagus nerve and acetylcholine release, activates muscarinic M2 receptors in the sinoatrial (SA) node, atrioventricular (AV) node, and atrial myocardium. This results in decreased SA node firing, slowed AV conduction, and increased refractoriness, predisposing to bradyarrhythmias such as sinus bradycardia, sinus arrest, and AV block. Parasympathetic overactivity can also promote atrial arrhythmias, including atrial fibrillation (AF) and atrial flutter, by creating heterogeneous refractoriness and slowed atrial conduction. Reflex-mediated vagal hyperactivity, such as in carotid sinus hypersensitivity, vasovagal syncope, or the Bezold-Jarisch reflex, exacerbates these effects. Additionally, prolonged parasympathetic activity can lead to early afterdepolarizations, increasing susceptibility to Torsades de Pointes (TdP) in susceptible individuals. Clinical conditions such as athlete’s heart, sleep apnea, inferior myocardial infarction, and neurological disorders highlight the arrhythmogenic potential of parasympathetic overstimulation. While moderate PNS activity provides cardioprotection, excessive vagal stimulation can disrupt cardiac rhythm, understanding parasympathetic influences on cardiac electrophysiology is critical for managing related arrhythmias and preventing adverse outcomes.

Events in order:
1. Molecular initiating event: Increased Muscarinic Acetylcholine Receptors [molecular level]
2. Key event: Increased, blood potassium concentration [tissue level]
3. Key event: Disruption, action potential generation [cellular level]
4. Key event: Increased delay in heart electrical conduction [organ level]
5. Adverse outcome: Occurrence, cardiac arrhythmia [organ level]

Causal links:
- Increased Muscarinic Acetylcholine Receptors leads to Increased, blood potassium concentration (adjacent, evidence high, quantitative understanding moderate)
- Increased, blood potassium concentration leads to Disruption, action potential generation (adjacent, evidence high, quantitative understanding moderate)
- Disruption, action potential generation leads to Increased delay in heart electrical conduction (adjacent, evidence high, quantitative understanding moderate)
- Increased delay in heart electrical conduction leads to Occurrence, cardiac arrhythmia (adjacent, evidence high, quantitative understanding moderate)

Prototypical stressors: Malathion (CAS 121-75-5); Carbamate pesticides; Cholinergic drugs

Taxa (evidence): human, mouse, rat (moderate)
Life stages: Not Otherwise Specified (moderate)
Sex: Mixed (moderate)

Background:
This AOP provides a mechanistic framework linking excessive parasympathetic stimulation to arrhythmia. It is well-supported by experimental and clinical evidence and can be used for assessing the cardiotoxicity of neurotoxicants and developing therapeutic interventions for arrhythmias.
-
Biological Basis:
- The parasympathetic nervous system (PNS), primarily mediated by the vagus nerve and acetylcholine, regulates cardiac function through its influence on the sinoatrial (SA) and atrioventricular (AV) nodes.
- Excessive parasympathetic stimulation can lead to bradycardia, conduction block, and arrhythmias such as atrial fibrillation or sinus arrest.
-
Regulatory Context:
- This AOP is relevant for assessing risks associated with chemical exposures (e.g., organophosphates, cholinergic agonists) and diseases (e.g., neurodegenerative conditions, vagal hyperactivity) that overstimulate the PNS.
-
Target Applications:
- Risk assessment of neurotoxicants.
- Identification of therapeutic targets for parasympathetic overstimulation-related arrhythmias.

Development strategy:
Identification of Relevant Data
- Molecular Data:
- Studies on acetylcholine dynamics, muscarinic receptor activation, and IK,ACh channel function.
- Cellular Data:
- Electrophysiological recordings of pacemaker activity and conduction velocity in SA/AV node cells.
- Tissue and Organ Data:
- ECG recordings showing bradycardia, conduction block, or arrhythmias in animal and human models.
Screening of Data
- Filter studies based on their relevance to the pathway, including chemical stressors (e.g., acetylcholinesterase inhibitors) and conditions mimicking excessive parasympathetic activity.
Quality Assessment
- Use weight-of-evidence frameworks to evaluate biological plausibility, empirical support, and consistency across species.
-
Empirical Evidence:
- Experimental studies demonstrating acetylcholine-induced bradycardia and arrhythmias.
- Data showing the dose-response relationship between parasympathetic stimulation and arrhythmias.
-
Mechanistic Plausibility:
- Supported by well-characterized roles of muscarinic receptors, IK,ACh channels, and cardiac pacemaker cells.
-
Quantitative Understanding:
- Quantitative relationships between acetylcholine levels, receptor activation, and arrhythmia onset are well-defined in many models.

Overall assessment:
-
MIE → KE1 (Acetylcholine Overload → Muscarinic Receptor Activation):
- Strongly supported by experimental evidence showing that acetylcholine overload increases M2 receptor activation.
-
KE1 → KE2 (Muscarinic Receptor Activation → Hyperpolarization):
- Direct relationship through the activation of muscarinic potassium channels (IK,ACh), leading to reduced pacemaker activity.
-
KE2 → KE3 (Hyperpolarization → Prolonged AV Conduction Time):
- Increased potassium efflux disrupts action potential propagation, particularly in the AV node.
-
KE3 → AO (Prolonged Conduction Time → Arrhythmia):
- Slowed conduction creates conditions for reentrant circuits or ectopic pacemaker activity, leading to arrhythmias.

Domain of applicability:
- Species:
- Humans, as well as mammalian models (e.g., rodents, canines) used for studying cardiac physiology.
- Life Stage:
- Adults are primarily affected, but neonates and older individuals may exhibit heightened sensitivity to parasympathetic overstimulation.
- Sex:
- No significant sex differences reported, though hormonal influences on autonomic regulation may exist.
- Exposure:
- Relevant for chemicals like organophosphates, carbamates, and other cholinergic agonists.

Essentiality of the key events:
Molecular Initiating Event (MIE)
- Excessive Release or Accumulation of Acetylcholine:
- Caused by overstimulation of parasympathetic nerves, acetylcholinesterase inhibition (e.g., by organophosphates), or excessive activation of muscarinic receptors.
Key Events (KEs)
-
Increased Muscarinic Receptor Activation:
- Excess acetylcholine binds to M2 muscarinic receptors in cardiac tissue, primarily in the SA and AV nodes, leading to decreased heart rate and altered conduction velocity.
-
Hyperpolarization of Cardiac Cells:
- Activation of muscarinic potassium channels (IK,ACh) increases potassium efflux, hyperpolarizing cardiac pacemaker cells and reducing the likelihood of action potential generation.
-
Prolonged AV Conduction Time:
- Excessive vagal stimulation slows conduction through the AV node, leading to atrioventricular block or bradyarrhythmia.
-
Disruption of Normal Sinus Rhythm:
- Bradycardia or pauses in pacemaker activity can result in ectopic pacemaker activation or reentrant circuits, leading to arrhythmias such as atrial fibrillation.

Weight of evidence:
Empirical Evidence:
Experimental studies demonstrating acetylcholine-induced bradycardia and arrhythmias.
Data showing the dose-response relationship between parasympathetic stimulation and arrhythmias.
Mechanistic Plausibility:
Supported by well-characterized roles of muscarinic receptors, IK,ACh channels, and cardiac pacemaker cells.
Quantitative Understanding:
Quantitative relationships between acetylcholine levels, receptor activation, and arrhythmia onset are well-defined in many models.
Techniques:
Molecular Level:
Enzymatic assays for acetylcholine levels.
Binding assays for muscarinic receptor activation.
Cellular Level:
Patch-clamp recordings to assess IK,ACh activity and hyperpolarization.
Tissue and Organ Level:
ECG and electrophysiological studies for arrhythmia detection.

Known modulating factors:
Modulating Factor (MF) | Influence or Outcome | KER(s) involved
Muscarinic receptors (e.g., CHRM2) or potassium channel function (e.g., KCNJ3 encoding IK,ACh) Cholinergic Agents: Drugs (e.g., pilocarpine, bethanechol) and toxins (e.g., organophosphates, carbamates) can amplify parasympathetic stimulation by i ncreasing acetylcholine levels or directly activating muscarinic receptors. | Sinus Bradycardia: | MIE: Increased Muscarinic Receptor Activation Excessive acetylcholine overstimulates M2 muscarinic receptors in the heart, particularly in the SA and AV nodes. Directly influenced by factors such as acetylcholinesterase inhibition or heightened vagal nerve activity. KE2: Hyperpolarization of Cardiac Pacemaker Cells Activation of muscarinic potassium channels (IK,ACh) leads to an efflux of potassium ions, hyperpolarizing the cardiac pacemaker cells. This results in a decreased firing rate of the SA node and slows action potential conduction in the AV node. KE3: Prolonged AV Conduction Time Excessive parasympathetic stimulation reduces conduction velocity in the AV node, causing a delay in ventricular activation. This prolongation creates conditions conducive to conduction block and arrhythmogenesis. AO: Disruption of Normal Sinus Rhythm (arrhythmia) The combination of bradycardia, conduction block, and ectopic pacemaker activation leads to the development of arrhythmias such as atrial fibrillation or sinus arrest.

Quantitative considerations:
1. Molecular Initiating Event (MIE): Muscarinic Receptor Activation via Excessive Acetylcholine Release or Accumulation
Quantifiable Metrics:
Acetylcholine Concentration:
Measured in plasma or cardiac tissue using biochemical assays (e.g., high-performance liquid chromatography).
Inhibition of Acetylcholinesterase (AChE):
Degree of AChE inhibition is quantified as a percentage of enzyme activity reduction. A >50% reduction in AChE activity is typically associated with significant acetylcholine accumulation.
Dose-Response Relationship:
Studies show a strong correlation between the concentration of acetylcholine or AChE inhibitors (e.g., organophosphates) and parasympathetic overstimulation.
Example: Increased acetylcholine levels of 10–50 µM can lead to significant M2 receptor activation.
2. KE1: Increased Muscarinic Receptor Activation
Quantifiable Metrics:
Receptor Binding Affinity:
Measured as the dissociation constant (Kd) or half-maximal effective concentration (EC50) for acetylcholine binding to M2 muscarinic receptors.
Receptor Activation:
Quantified by downstream signaling responses, such as increased cAMP inhibition or IK,ACh activation.
Dose-Response Relationship:
EC50 values for acetylcholine binding to M2 receptors in cardiac tissue are typically in the range of 1–10 µM.
Higher acetylcholine concentrations lead to saturable receptor activation, with receptor desensitization occurring at extremely high levels.
3. KE2: Hyperpolarization of Cardiac Pacemaker Cells
Quantifiable Metrics:
Potassium Channel Activation (IK,ACh):
Measured using patch-clamp electrophysiology to quantify potassium current density (e.g., pA/pF).
Resting Membrane Potential:
Hyperpolarization is quantified as a shift in resting membrane potential (e.g., from −60 mV to −75 mV).
Dose-Response Relationship:
Potassium efflux increases in proportion to M2 receptor activation. A >20% increase in IK,ACh activity is associated with significant hyperpolarization.
Hyperpolarization beyond −75 mV reduces action potential firing in the SA node.
4. KE3: Prolonged AV Conduction Time
Quantifiable Metrics:
PR Interval on Electrocardiogram (ECG):
The PR interval, representing AV conduction time, is measured in milliseconds (ms). Normal PR interval: 120–200 ms.
Conduction Velocity:
Measured as the speed of action potential propagation through the AV node (e.g., cm/s).
Dose-Response Relationship:
Increased parasympathetic activity correlates with PR interval prolongation. A 50% increase in acetylcholine levels can extend the PR interval by >30 ms.
Extreme vagal stimulation may result in second-degree or third-degree AV block.
5. KE4: Disruption of Normal Sinus Rhythm
Quantifiable Metrics:
Heart Rate:
Bradycardia is defined as a heart rate <60 beats per minute (bpm) in humans.
Arrhythmia Incidence:
Measured as the frequency of arrhythmic events (e.g., atrial fibrillation episodes) in a given time frame.
Dose-Response Relationship:
High acetylcholine concentrations (>50 µM) can cause sinus pauses, ectopic pacemaker activation, or atrial fibrillation.
Quantitative relationships between IK,ACh activation and arrhythmia onset show that >30% increase in IK,ACh activity correlates with significant arrhythmogenesis.
6. Adverse Outcome (AO): Arrhythmia
Quantifiable Metrics:
ECG Parameters:
Bradycardia: Heart rate <60 bpm.
AV Block: Prolonged PR interval >200 ms or dropped beats.
Atrial Fibrillation: Irregular R-R intervals and absence of P waves.
Cardiac Output:
Measured in liters per minute, reduced due to arrhythmia-related inefficiency.
Dose-Response Relationship:
Strong correlation between prolonged vagal stimulation and arrhythmia severity.
Studies in animal models show that >50% vagal nerve stimulation induces sustained arrhythmias, including atrial fibrillation.
Quantitative Understanding Across KEs
Temporal Concordance:
Excessive acetylcholine release rapidly activates M2 receptors (within seconds), leading to hyperpolarization and prolonged AV conduction time (within minutes). Arrhythmias can develop in minutes to hours after excessive stimulation.
Thresholds for Activation:
Acetylcholine concentration thresholds for key events:
~5–10 µM: Significant M2 receptor activation.
30 µM: Marked hyperpolarization and bradycardia.
50 µM: Severe arrhythmias (e.g., atrial fibrillation).
Mathematical Models:
Computational models of cardiac electrophysiology can predict the likelihood of arrhythmias based on acetylcholine concentrations and IK,ACh activity.
Key Data Gaps
Limited quantitative data on the precise thresholds for arrhythmia onset in human populations.
Need for dose-response models that integrate multi-level interactions (e.g., molecular, cellular, tissue-level effects).
Variability in thresholds across species and individual susceptibilities.

Potential applications:
In hazard identification, this AOP helps identify chemicals, drugs, and environmental agents (e.g., cholinergic agonists, acetylcholinesterase inhibitors) that overstimulate the parasympathetic nervous system, including neurotoxicants such as organophosphates and carbamates that induce vagal hyperactivity. High-throughput screening platforms like ToxCast and Tox21 can evaluate the potential of chemicals to trigger molecular initiating events (MIEs) such as excessive acetylcholine release or muscarinic receptor activation, while computational models incorporating dose-response data for key events (KEs) can prioritize compounds for further evaluation. Additionally, the AOP facilitates read-across approaches for chemicals with similar structures or mechanisms of action, enabling efficient identification of risks.
In risk assessment, quantitative relationships between KEs (e.g., acetylcholine concentration, IK,ACh activation) and the adverse outcome (arrhythmia) support the development of dose-response models to establish acceptable exposure limits for neurotoxicants. The AOP framework also allows for cumulative risk assessment by evaluating the combined effects of multiple stressors influencing parasympathetic activity, such as concurrent exposure to organophosphates and emotional stressors. Moreover, the framework accounts for variability in susceptible populations, including age, genetic differences, and pre-existing health conditions that increase sensitivity to parasympathetic overstimulation. This AOP enables the identification and management of risks associated with parasympathetic overstimulation and provides a robust basis for regulatory decisions and research into cardiotoxic effects.